# PyrR regulon

Organism: Lactobacillus fermentum IFO 3956
Source: RegPrecise 3
Regulator type: RNA regulatory element
Size: 11 genes in 5 operons
Method: comparative genomics reconstruction; positions are relative to the first gene's start codon

Regulated operons:
- codB-codA. Element: AAGTCTTTAACGACG... at -109 (score 49.7). Genes: codB (LAF_0911): Cytosine/purine/uracil/thiamine/allantoin permease family protein; codA (LAF_0912): Cytosine deaminase (EC 3.5.4.1).
- pyrP. Element: AGTCCTTTAATGGAA... at -115 (score 43.3). Genes: pyrP (LAF_0434): Xanthine/uracil permease.
- pyrF-pyrE. Element: TCACCATTTAAGTAA... at -116 (score 45.4). Genes: pyrF (LAF_0047): Orotidine 5'-phosphate decarboxylase (EC 4.1.1.23); pyrE (LAF_0048): Orotate phosphoribosyltransferase (EC 2.4.2.10).
- pyrR. Element: ATGCCTTTAAGTGGA... at -106 (score 30.8). Genes: pyrR (LAF_0046): Uracil phosphoribosyltransferase (EC 2.4.2.9) / Pyrimidine operon regulatory protein PyrR.
- pyrB-pyrC-carA-carB-pyrD. Element: GATGTCCTTTAAGCT... at -269 (score 59); ATAAACCATCAAATT... at -146 (score 38.4). Genes: pyrB (LAF_1205): Aspartate carbamoyltransferase (EC 2.1.3.2); pyrC (LAF_1204): Dihydroorotase (EC 3.5.2.3); carA (LAF_1203): Carbamoyl-phosphate synthase small chain (EC 6.3.5.5); carB (LAF_1202): Carbamoyl-phosphate synthase large chain (EC 6.3.5.5); pyrD (LAF_1201): Dihydroorotate dehydrogenase, catalytic subunit (EC 1.3.3.1).

Biological process: Pyrimidine metabolism
Effector: PyrR
Regulator family: RF00515
Regulog: PyrR - Lactobacillaceae
